Pathway figure: Cysteine supply pathways in astrocytes
Paper: European contribution to the study of ROS: A summary of the findings and prospects for the future from the COST action BM1203 (EU-ROS). Javier Egea, et al. Redox Biol. 2017 Oct;13:94-162. PMC5458069, F15

Caption: Cysteine supply pathways in astrocytes. Cysteine is either taken up in its oxidized form, cystine, from the extracellular medium via the xc- cystine-glutamate exchanger, or generated from methionine via the transsulfuration pathway. Cysteine is the immediate precursor for GSH, which is synthesized by the first two enzymes of the γ-glutamyl cycle, as well as taurine and hydrogen sulpfide. CBS, cystathionine-β-synthase; CDO, cysteine dioxygenase; CSA, cysteine sulfinic acid; CSE, cystathionine-γ-lyase; GCS, glutamate cysteine ligase; GS, glutathione synthase; SAH, S-adenosylhomocysteine; SAM, S-adenosylmethionine.
